EC 4.1.1.105: L-tryptophan decarboxylase (BRENDA)
BRENDA pathways: tryptophan metabolism
KEGG pathways: Biosynthesis of secondary metabolites; Indole alkaloid biosynthesis; Tryptophan metabolism
MetaCyc pathways: L-tryptophan degradation VI (via tryptamine); L-tryptophan degradation X (mammalian, via tryptamine); beta-carboline biosynthesis; hydroxycinnamic acid serotonin amides biosynthesis; indole-3-acetate biosynthesis II; psilocybin biosynthesis; secologanin and strictosidine biosynthesis

Protein:
- Catharanthus roseus, Bacillus sp. (in: Bacteria), Psilocybe cubensis, Vinca minor, Citrus clementina, Citrus limon, Citrus sinensis, Withania coagulans [Park 2011, Bueki 1985, Fricke 2017, Molchan 2012, Noe 1984, Berlin 1993, Sasse 1983, De Masi 2017, Jadaun 2017]
- tobacco; Nicotiana tabacum [Guillet 2000]
- CERSUDRAFT_84071 (M2RF26); Gelatoporia subvermispora, Gelatoporia subvermispora B [Kalb 2016]
- TDC (P17770); Catharanthus roseus [Guillet 2000]
- TDC1 (P93082), TDC2 (P93083); Camptotheca acuminata [Lopez-Meyer 1997]

Natural substrates and products:
- 5-hydroxy-L-tryptophan -> 5-hydroxytryptamine + CO2; Gelatoporia subvermispora, Gelatoporia subvermispora B [Kalb 2016]
- L-tryptophan -> tryptamine + CO2; Nicotiana tabacum, Catharanthus roseus, Bacillus sp. (in: Bacteria), Psilocybe cubensis, Gelatoporia subvermispora, Gelatoporia subvermispora B, Vinca minor, Camptotheca acuminata, Citrus sinensis, Citrus limon, Citrus clementina, Withania coagulans [Guillet 2000, Bueki 1985, Fricke 2017, Kalb 2016, Molchan 2012, Lopez-Meyer 1997, Noe 1984, Berlin 1993, Sasse 1983, De Masi 2017, Jadaun 2017]

Substrates and products:
- L-phenylalanine, L-tyrosine and DOPA are not decarboxylated by the enzyme; Catharanthus roseus [Noe 1984]
- enzyme TDC has substrate specificity for Trp, but not for phenolic L-amino acids (Phe and Tyr) and their derivatives, substrate binding site sequence determination; Citrus sinensis, Citrus limon, Citrus clementina [De Masi 2017]
- no activity with L-tyrosine, L-phenylalanine, and 3,4-dihydroxy-L-phenylalanine; Camptotheca acuminata [Lopez-Meyer 1997]
- the enzyme acts as a decarboxylase that is strictly specific for L-tryptophan and 5-hydroxy-L-tryptophan. No activity of the wild-type enzyme with 1-, 2-, 4-, 5-, 6-, and 7-methyl-L-tryptophan or with L-tyrosine, 3,4-dihydroxy-L-phenylalanine, or L-histidine; Gelatoporia subvermispora, Gelatoporia subvermispora B [Kalb 2016]
- the enzyme does not accept L-tyrosine, L-phenylalanine, L-DOPA, or L-histidine, nor does any of the D-configured amino acids lead to a product; Gelatoporia subvermispora [Kalb 2016]
- 4-methyl-DL-tryptophan -> ?; Catharanthus roseus [Sasse 1983]
- 5-hydroxy-L-tryptophan -> 5-hydroxytryptamine + CO2; Catharanthus roseus [Noe 1984]
- 5-hydroxy-L-tryptophan -> 5-hydroxytryptamine + CO2 (low activity); Withania coagulans [Jadaun 2017]
- L-tryptophan -> tryptamine + CO2; Catharanthus roseus [Park 2011]

Cofactors:
- pyridoxal 5'-phosphate; Catharanthus roseus, Gelatoporia subvermispora, Vinca minor, Citrus sinensis, Citrus limon, Citrus clementina [Park 2011, Kalb 2016, Molchan 2012, Noe 1984, De Masi 2017]
- pyridoxal 5'-phosphate (kinetics for pyridoxal 5'-phosphate are Km = 0.0058 mM, kcat = 1.46/s); Withania coagulans [Jadaun 2017]
- pyridoxal 5'-phosphate (required for maximum activity); Bacillus sp. (in: Bacteria) [Bueki 1985]

Inhibitors (-):
- not inhibited by CO2; Catharanthus roseus [Noe 1984]
- D-tryptophan (non-competitive inhibitor); Catharanthus roseus [Noe 1984]
- tryptamine (competitive inhibitor); Catharanthus roseus [Noe 1984]

Ki:
- 0.31 mM for tryptamine (at pH 7.5, temperature not specified in the publication); Catharanthus roseus [Noe 1984]

KM:
- Michaelis-Menten kinetics; Gelatoporia subvermispora [Kalb 2016]
- 0.075 mM for L-tryptophan (at pH 7.5, temperature not specified in the publication); Catharanthus roseus [Noe 1984]
- 0.16 mM for L-tryptophan (recombinant wild-type enzyme, pH 7.5, 37°C); Gelatoporia subvermispora [Kalb 2016]
- 0.16 mM for L-tryptophan (wild type enzyme, at pH 7.5 and 37°C); Gelatoporia subvermispora [Kalb 2016]
- 0.29 mM for L-tryptophan (mutant enzyme G351S, at pH 7.5 and 37°C); Gelatoporia subvermispora [Kalb 2016]
- 0.3 mM for L-tryptophan (at pH 7.0 and 37°C); Bacillus sp. (in: Bacteria) [Bueki 1985]
- 0.32 mM for 5-hydroxy-L-tryptophan (recombinant wild-type enzyme, pH 7.5, 37°C); Gelatoporia subvermispora [Kalb 2016]
- 0.32 mM for 5-hydroxy-L-tryptophan (wild type enzyme, at pH 7.5 and 37°C); Gelatoporia subvermispora [Kalb 2016]
- 0.35 mM for 5-hydroxy-L-tryptophan (mutant enzyme G351S, at pH 7.5 and 37°C); Gelatoporia subvermispora [Kalb 2016]
- 1.3 mM for 5-hydroxy-L-tryptophan (at pH 7.5, temperature not specified in the publication); Catharanthus roseus [Noe 1984]
- 1.3 mM for L-tryptophan (at pH 8.5 and 35°C); Vinca minor [Molchan 2012]
- 1.49 mM for L-tryptophan (pH 7.5, 37°C, recombinant enzyme); Withania coagulans [Jadaun 2017]
- 1.72 mM for 5-hydroxy-L-tryptophan (mutant enzyme G351L, at pH 7.5 and 37°C); Gelatoporia subvermispora [Kalb 2016]
- 1.72 mM for 5-hydroxy-L-tryptophan (recombinant mutant G351L, pH 7.5, 37°C); Gelatoporia subvermispora [Kalb 2016]
- 1.94 mM for L-tryptophan (mutant enzyme G351L, at pH 7.5 and 37°C); Gelatoporia subvermispora [Kalb 2016]
- 1.94 mM for L-tryptophan (recombinant mutant G351L, pH 7.5, 37°C); Gelatoporia subvermispora [Kalb 2016]

kcat:
- 0.16 s-1 for 5-hydroxy-L-tryptophan (mutant enzyme G351S, at pH 7.5 and 37°C); Gelatoporia subvermispora [Kalb 2016]
- 0.17 s-1 for 5-hydroxy-L-tryptophan (recombinant wild-type enzyme, pH 7.5, 37°C); Gelatoporia subvermispora [Kalb 2016]
- 0.17 s-1 for 5-hydroxy-L-tryptophan (wild type enzyme, at pH 7.5 and 37°C); Gelatoporia subvermispora [Kalb 2016]
- 0.26 s-1 for 5-hydroxy-L-tryptophan (mutant enzyme G351L, at pH 7.5 and 37°C); Gelatoporia subvermispora [Kalb 2016]
- 0.82 s-1 for L-tryptophan (mutant enzyme G351S, at pH 7.5 and 37°C); Gelatoporia subvermispora [Kalb 2016]
- 1.21 s-1 for L-tryptophan (recombinant wild-type enzyme, pH 7.5, 37°C); Gelatoporia subvermispora [Kalb 2016]
- 1.21 s-1 for L-tryptophan (wild type enzyme, at pH 7.5 and 37°C); Gelatoporia subvermispora [Kalb 2016]
- 1.66 s-1 for L-tryptophan (pH 7.5, 37°C, recombinant enzyme); Withania coagulans [Jadaun 2017]
- 1.79 s-1 for L-tryptophan (mutant enzyme G351L, at pH 7.5 and 37°C); Gelatoporia subvermispora [Kalb 2016]
- 3.33 s-1 for L-tryptophan (at pH 7.5, temperature not specified in the publication); Catharanthus roseus [Noe 1984]

kcat/KM:
- 1.114 mM-1 s-1 for L-tryptophan (pH 7.5, 37°C, recombinant enzyme); Withania coagulans [Jadaun 2017]

Function:
- residue G351 is the key catalytic residue of the enzyme; Gelatoporia subvermispora [Kalb 2016]
- three-dimensional structure homology modeling, overview; Withania coagulans [Jadaun 2017]
- metabolism (plant tryptophan decarboxylase (TDC) converts tryptophan into tryptamine, precursor of indolealkylamine alkaloids. Successive methylation pathway of the tryptamine to N,N,N-trimethyltryptamine produced from the tryptophan decarboxylation, overview); Citrus sinensis, Citrus limon, Citrus clementina [De Masi 2017]
- physiological function (plant tryptophan decarboxylase (TDC) converts tryptophan into tryptamine, precursor of indolealkylamine alkaloids); Citrus sinensis, Citrus limon, Citrus clementina [De Masi 2017]

Expression:
- up-regulated (expression of isoform tdc1 increases during seedling development and is correlated with alkaloid accumulation during germination); Camptotheca acuminata [Lopez-Meyer 1997]
- up-regulated (isoform tdc2 expression is induced in Camptotheca leaf discs and cell suspension cultures treated with fungal elicitor or methyl jasmonate); Camptotheca acuminata [Lopez-Meyer 1997]

Source tissue:
- bark; Camptotheca acuminata [Lopez-Meyer 1997]
- callus; Vinca minor [Molchan 2012]
- flower; Catharanthus roseus [Park 2011]
- leaf; Vinca minor, Citrus sinensis, Citrus limon, Citrus clementina [Molchan 2012, De Masi 2017]
- seedling; Citrus sinensis, Citrus limon, Citrus clementina [De Masi 2017]
- shoot (shoot cultures); Withania coagulans [Jadaun 2017]
- shoot apex; Camptotheca acuminata [Lopez-Meyer 1997]
- stem; Camptotheca acuminata [Lopez-Meyer 1997]

Variants:
- except for G351T, all engineered variants are opened for phenolic substrates compared to wild-type enzyme. Neither of the engineered enzymes turns over L-phenylalanine, L-histidine, or D-amino acids; Gelatoporia subvermispora [Kalb 2016]
- G351A (site-directed saturation mutagenesis, the mutant shows additional activity with phenolic substrates); Gelatoporia subvermispora [Kalb 2016]
- G351I (site-directed saturation mutagenesis, the mutant shows additional activity with phenolic substrates); Gelatoporia subvermispora [Kalb 2016]
- G351L (site-directed saturation mutagenesis, the mutant shows additional 3,4-dihydroxy-L-phenylalanine (L-DOPA) decarboxylase activity, and G351L shows approximately twelvefold and fivefold increases in Km values for L-tryptophan and 5-hydroxy-L-tryptophan compared to wild-type, as well as increased values for L-tyrosine and L-DOPA (2.44 and 3.4 mM), respectively); Gelatoporia subvermispora [Kalb 2016]
- G351L (the mutation adds L-tyrosine and 3,4-dihydroxy-L-phenylalanine decarboxylase activity while retaining stereospecificity and L-tryptophan decarboxylase activity compared to the wild type enzyme); Gelatoporia subvermispora [Kalb 2016]
- G351S (site-directed saturation mutagenesis, the mutant shows additional L-tyrosine decarboxylase activity while retaining stereospecificity and L-tryptophan decarboxylase activity); Gelatoporia subvermispora [Kalb 2016]
- G351S (the mutation adds L-tyrosine and 3,4-dihydroxy-L-phenylalanine decarboxylase activity while retaining stereospecificity and L-tryptophan decarboxylase activity compared to the wild type enzyme); Gelatoporia subvermispora [Kalb 2016]
- G351V (site-directed saturation mutagenesis, the mutant shows additional L-tyrosine decarboxylase activity while retaining stereospecificity and L-tryptophan decarboxylase activity); Gelatoporia subvermispora [Kalb 2016]

Subunits:
- x * 49600, calculated from amino acid sequence; Psilocybe cubensis [Fricke 2017]
- x * 50000, SDS-PAGE; Catharanthus roseus [Berlin 1993]
- x * 54000, SDS-PAGE; Catharanthus roseus [Park 2011]
- x * 55388, isoform tdc2, calculated from amino acid sequence; Camptotheca acuminata [Lopez-Meyer 1997]
- x * 55494, isoform tdc1, calculated from amino acid sequence; Camptotheca acuminata [Lopez-Meyer 1997]
- x * 57600, calculated from amino acid sequence; Gelatoporia subvermispora [Kalb 2016]
- homodimer (2 * 54000, SDS-PAGE); Catharanthus roseus [Noe 1984]
- homohexamer (6 * 56380, sequence calculation, 6 * 56000, recombinant His6-tagged enzyme, SDS-PAGE); Withania coagulans [Jadaun 2017]

Molecular weight:
- 115000 Da (gel filtration); Catharanthus roseus [Noe 1984]
- 150000 Da (gel filtration); Bacillus sp. (in: Bacteria) [Bueki 1985]
- 54000 Da (x * 54000, SDS-PAGE); Catharanthus roseus [Park 2011]

pH optimum:
- 5-7.5 (assay at); Citrus sinensis, Citrus limon, Citrus clementina [De Masi 2017]
- 6.5-7.5; Vinca minor [Molchan 2012]
- 7; Bacillus sp. (in: Bacteria) [Bueki 1985]
- 7.5; Gelatoporia subvermispora [Kalb 2016]
- 7.8 (recombinant enzyme); Withania coagulans [Jadaun 2017]
- 8.5; Catharanthus roseus [Noe 1984]

Temperature optimum:
- 35 °C; Vinca minor [Molchan 2012]
- 37 °C (assay at); Citrus sinensis, Citrus limon, Citrus clementina [De Masi 2017]
- 37-45 °C; Gelatoporia subvermispora [Kalb 2016]
- 45 °C (recombinant enzyme); Withania coagulans [Jadaun 2017]

pI:
- 5.5 (isoform tdc2, calculated from amino acid sequence); Camptotheca acuminata [Lopez-Meyer 1997]
- 5.9 (isoelectric focusing); Catharanthus roseus [Noe 1984]
- 6.9 (isoform tdc1, calculated from amino acid sequence); Camptotheca acuminata [Lopez-Meyer 1997]
- 8.35 (sequence calculation); Withania coagulans [Jadaun 2017]

Storage:
- 0°C, purified enzyme at pH 7.5, 3 weeks, 90% loss of activity; Catharanthus roseus [Noe 1984]

Cloning:
- expressed in Escherichia coli BL21(DE3) cells; Catharanthus roseus [Park 2011]
- expressed in Escherichia coli KRX cells; Psilocybe cubensis, Gelatoporia subvermispora [Fricke 2017, Kalb 2016]
- expressed in Peganum harmala root culture cells; Catharanthus roseus [Berlin 1993]
- gene TDC, DNA and amino acid sequence determination and analysis, recombinant expression of His-tagged enzyme in Escherichia coli strain BL21(DE3); Withania coagulans [Jadaun 2017]
- gene tdc, DNA and amino acid sequence determination and analysis, TDC is a homodimer and its polypeptide chain is encoded by a single copy gene without introns, sequence comparisons and phylogenetic tree; Citrus sinensis, Citrus clementina [De Masi 2017]
- gene tdc, recombinant expression of wild-type and mutant enzymes in Escherichia coli strain KRX; Gelatoporia subvermispora [Kalb 2016]
- gene tdc, TDC is a homodimer and its polypeptide chain is encoded by a single copy gene without introns, sequence comparisons; Citrus limon [De Masi 2017]
- Nicotiana tabacum T-201-1 tobacco line transformed with a full-length TDC cDNA gene and expressed under the regulatory control of the cauliflower mosaic virus CaMV 35S promoter; Nicotiana tabacum, Catharanthus roseus [Guillet 2000]

Purification:
- ammonium sulfate precipitation, DEAE-Sephacel column chromatography, hydroxylapatite column chromatography, AcA-34 column chromatography, TSK-4000 gel filtration, Mono Q column chromatography, and TSK-3000 gel filtration; Catharanthus roseus [Noe 1984]
- DEAE-cellulose column chromatography, and Superdex 200 gel filtration; Bacillus sp. (in: Bacteria) [Bueki 1985]
- His-Trap column chromatography and Superdex 200 gel filtration; Gelatoporia subvermispora [Kalb 2016]
- recombinant His-tagged enzyme from Escherichia coli strain BL21(DE3) by nickel affinity chromatography; Withania coagulans [Jadaun 2017]

Names used:
- (5-hydroxy-)L-tryptophan decarboxylase; Gelatoporia subvermispora [Kalb 2016]
- CsTDC; Gelatoporia subvermispora [Kalb 2016]
- L-Tryptophan decarboxylase; Gelatoporia subvermispora [Kalb 2016]
- psiD; Psilocybe cubensis [Fricke 2017]
- TDC; Nicotiana tabacum, Catharanthus roseus, Gelatoporia subvermispora, Vinca minor, Camptotheca acuminata, Citrus sinensis, Citrus limon, Citrus clementina, Withania coagulans [Guillet 2000, Park 2011, Kalb 2016, Molchan 2012, Lopez-Meyer 1997, Noe 1984, Berlin 1993, Sasse 1983, De Masi 2017, Jadaun 2017]
- tdc1; Camptotheca acuminata [Lopez-Meyer 1997]
- TDC2; Camptotheca acuminata [Lopez-Meyer 1997]
- Tryptophan decarboxylase; Nicotiana tabacum, Catharanthus roseus, Bacillus sp. (in: Bacteria), Vinca minor, Camptotheca acuminata, Citrus sinensis, Citrus limon, Citrus clementina, Withania coagulans [Guillet 2000, Park 2011, Bueki 1985, Molchan 2012, Lopez-Meyer 1997, Noe 1984, Berlin 1993, Sasse 1983, De Masi 2017, Jadaun 2017]
- WcTDC; Withania coagulans [Jadaun 2017]

References:
[Guillet 2000] Guillet, G.; Poupart, J.; Basurco, J.; De Luca, V. Expression of tryptophan decarboxylase and tyrosine decarboxylase genes in tobacco results in altered biochemical and physiological phenotypes (2000), Plant Physiol., 122, 933-943.
[Park 2011] Park, S.; Kang, K.; Lee, S.W.; Ahn, M.J.; Bae, J.M.; Back, K. Production of serotonin by dual expression of tryptophan decarboxylase and tryptamine 5-hydroxylase in Escherichia coli (2011), Appl. Microbiol. Biotechnol., 89, 1387-1394.
[Bueki 1985] Bueki, K.; Vinh, D.; Horvath, I. Partial purification and some properties of tryptophan decarboxylase from a Bacillus strain (1985), Acta Microbiol. Hung., 32, 65-73 .
[Fricke 2017] Fricke, J.; Blei, F.; Hoffmeister, D. Enzymatic synthesis of psilocybin (2017), Angew. Chem. Int. Ed. Engl., 56, 12352-12355 .
[Kalb 2016] Kalb, D.; Gressler, J.; Hoffmeister, D. Active-site engineering expands the substrate profile of the basidiomycete L-tryptophan decarboxylase CsTDC (2016), ChemBioChem, 17, 132-136 .
[Molchan 2012] Molchan, O.; Romashko, S.; Yurin, V. L-tryptophan decarboxylase activity and tryptamine accumulation in callus cultures of Vinca minor L. (2012), Plant Cell Tissue Organ Cult., 108, 535-539 .
[Lopez-Meyer 1997] Lopez-Meyer, M.; Nessler, C. Tryptophan decarboxylase is encoded by two autonomously regulated genes in Camptotheca acuminata which are differentially expressed during development and stress (1997), Plant J., 11, 1167-1175 .
[Noe 1984] Noe, W.; Mollenschott, C.; Berlin, J. Tryptophan decarboxylase from Catharanthus roseus cell suspension cultures purification, molecular and kinetic data of the homogenous protein (1984), Plant Mol. Biol., 3, 281-288 .
[Berlin 1993] Berlin, J.; Ruegenhagen, C.; Dietze, P.; Fecker, L.; Goddijn, O.; Hoge, J. Increased production of serotonin by suspension and root cultures of Peganum harmala transformed with a tryptophan decarboxylase cDNA clone from Catharanthus roseus (1993), Transgenic Res., 2, 336-344 .
[Sasse 1983] Sasse, F.; Buchholz, M.; Berlin, J. Selection of cell lines of Catharanthus roseus with increased tryptophan decarboxylase activity (1983), Z. Naturforsch. C, 38, 916-922 .
[De Masi 2017] De Masi, L.; Castaldo, D.; Pignone, D.; Servillo, L.; Facchiano, A. Experimental evidence and in silico identification of tryptophan decarboxylase in Citrus genus (2017), Molecules, 22, pii: E272 .
[Jadaun 2017] Jadaun, J.S.; Sangwan, N.S.; Narnoliya, L.K.; Tripathi, S.; Sangwan, R.S. Withania coagulans tryptophan decarboxylase gene cloning, heterologous expression, and catalytic characteristics of the recombinant enzyme (2017), Protoplasma, 254, 181-192 .